STAT5B (signal transducer and activator of transcription 5B)
Signalling relations curated in SPIKE. Organism: Homo sapiens.

- Member of: STAT (family)
- Upstream: PTPN6 inhibits (-) STAT5B by dephosphorylation [Paling 2002, PMID 12220225]
- Upstream: JAK1 activates (+) STAT5B by phosphorylation [Mirmohammadsadegh 2006, PMID 16741510] [Imada 2000, PMID 10781830]
- Upstream: PTPN11 inhibits (-) STAT5B by dephosphorylation [Yu 2000, PMID 10617656]
- Upstream: ABL1 activates (+) STAT5B by phosphorylation [Ilaria 1996, PMID 8940193] [Colicelli 2010, PMID 20841568]
- Interacts with: EGFR [PMID 10358079, 16729043]; CSF2RB [PMID 10438956]; COPS5 (IP) [PMID 16713569]; IL2RB [PMID 10602027]; STAT3 [PMID 9398404]; KIT [PMID 10358045]; CD247 [PMID 8761298]; MAGEA12 (Y2H) [PMID 16189514]; PRTFDC1 (Y2H) [PMID 16189514]; ETS1 [PMID 10815800]; PTPN1 [PMID 12237455]; RARA (IP) [PMID 16713569]; ETS2 [PMID 10815800]; NMI (Y2H) [PMID 9989503, 17085014, 17145710]; STAT5A [PMID 8702919]; STAT1 [PMID 10358045]; STAP2 (IP) [PMID 15611091]; CREBBP (Y2H) [PMID 17145710]; CPAP (IP) [PMID 16713569]; ERBB4 [PMID 16729043]